Ortholog: CRISPR-associated protein Csx16
KEGG ortholog K19145
Symbol: csx16
